Complex: NCKAP1-WASF3-RAC1 complex
Species: Homo sapiens
Database: CORUM
Functions: actin cytoskeleton organization
Disease: RAC1 binding to the WASF3-NCKAP1 complex is required for the invasive signaling axis in breast cancer cells
Cell line: MDA-MB-231 and Hs578T cells
Purification: coimmunoprecipitation
Reference: PMID 27432794

Subunits (3):
- NCKAP1 (NCK associated protein 1): Nck-associated protein 1
- RAC1 (Rac family small GTPase 1): Ras-related C3 botulinum toxin substrate 1
- WASF3 (WASP family member 3): Actin-binding protein WASF3
